Relations of Homo sapiens GSDMA in Comparative Toxicogenomics Database, through Pathway Commons
Pathway Commons computed the links between genes from records about chemicals. Many just mean that two genes share a chemical or a treatment in the cited papers.

GSDMA has its expression controlled by TGFB1 [PMID 30165855].
GSDMA is affected by 17beta-estradiol [PMID 30165855]; 2,3,7,8-tetrachlorodibenzodioxine [PMID 23152189]; Arsenic [PMID 32525701]; Arsenic Trioxide [PMID 20458559]; Lactic Acid [PMID 30851411]; Nicotine [PMID 23825647]; benzo[a]pyrene [PMID 27901495, 30157460]; benzo[e]pyrene [PMID 30157460]; hydroquinone O-beta-D-glucopyranoside [PMID 17103032]; kojic acid [PMID 16595896]; methapyrilene [PMID 30157460]; paracetamol [PMID 26690555]; triclosan [PMID 30510588].